Organism: Staphylococcus carnosus (strain TM300)

Sub-pathway: D-ribose 5-phosphate from beta-D-ribopyranose
Step 1 of 2: D-ribose pyranase, gene rbsD (Sca_2420), UniProt B9DIF1, EC 5.4.99.62
  beta-D-ribopyranose = beta-D-ribofuranose [RHEA:25432]
  Location: Cytoplasm
  Function: Catalyzes the interconversion of beta-pyran and beta-furan forms of D-ribose.
  Evidence for the pathway: by sequence model

Pathway: D-ribose degradation (carbohydrate metabolism) in Staphylococcus carnosus (strain TM300).
